Coenzyme A biosynthesis in Caldivirga maquilingensis (strain ATCC 700844 / DSM 13496 / JCM 10307 / IC-167)

Class: Cofactor biosynthesis

Member: GTP-dependent dephospho-CoA kinase, gene Cmaq_1963, UniProt A8MBP6, EC 2.7.1.237
  3'-dephospho-CoA + GTP = GDP + CoA + H(+) [RHEA:61156]
  Function: Catalyzes the GTP-dependent phosphorylation of the 3'-hydroxyl group of dephosphocoenzyme A to form coenzyme A (CoA).
  Evidence for the pathway: by sequence model
Member: 3-methyl-2-oxobutanoate hydroxymethyltransferase, gene panB (Cmaq_1782), UniProt A8MAX6, EC 2.1.2.11
  (6R)-5,10-methylene-5,6,7,8-tetrahydrofolate + 3-methyl-2-oxobutanoate + H2O = 2-dehydropantoate + (6S)-5,6,7,8-tetrahydrofolate [RHEA:11824]
  Cofactors: Mg(2+)
  Location: Cytoplasm
  Function: Catalyzes the reversible reaction in which hydroxymethyl group from 5,10-methylenetetrahydrofolate is transferred onto alpha-ketoisovalerate to form ketopantoate.
  Evidence for the pathway: by sequence model
